TPRKB: pathway-derived functional interactions
Reactome functional interaction network. Organism: Homo sapiens.

TPRKB is functionally linked, without direction, to [same complex] GON7, LAGE3, OSGEP, TP53RK.